ITGB3-ITGAV-CD47 complex

Organism: Homo sapiens

Subunits:
Leukocyte surface antigen CD47 (CD47, UniProt Q08722). Has a role in both cell adhesion by acting as an adhesion receptor for THBS1 on platelets, and in the modulation of integrins. Plays an important role in memory formation and synaptic plasticity in the hippocampus (By similarity). Receptor for SIRPA, binding to which prevents maturation of immature dendritic cells and inhibits cytokine production by mature dendritic cells. Interaction with SIRPG mediates cell-cell adhesion, enhances superantigen-dependent T-cell-mediated proliferation and costimulates T-cell activation. May play a role in membrane transport and/or integrin dependent signal transduction. May prevent premature elimination of red blood cells. May be involved in membrane permeability changes induced following virus infection.
Integrin alpha-V (ITGAV, UniProt P06756). The alpha-V (ITGAV) integrins are receptors for vitronectin, cytotactin, fibronectin, fibrinogen, laminin, matrix metalloproteinase-2, osteopontin, osteomodulin, prothrombin, thrombospondin and vWF. They recognize the sequence R-G-D in a wide array of ligands. In case of HIV-1 infection, the interaction with extracellular viral Tat protein seems to enhance angiogenesis in Kaposi's sarcoma lesions.
Integrin beta-3 (ITGB3, UniProt P05106)